Reaction: S-(hercyn-2-yl)-L-cysteine-S-oxide ergothioneine-lyase (deaminating; pyruvate-forming)
KEGG reaction R11023

Equation
S-(Hercyn-2-yl)-L-cysteine S-oxide + Reduced acceptor <=> Ergothioneine + Pyruvate + Ammonia + Acceptor

Compounds
  Ammonia (C00014, NH3)
  Pyruvate (C00022, C3H4O3)
  Acceptor (C00028)
  Reduced acceptor (C00030)
  Ergothioneine (C05570, C9H16N3O2S)
  S-(Hercyn-2-yl)-L-cysteine S-oxide (C20994, C12H21N4O5S)

Substrate-product pairs
  Pyruvate / S-(Hercyn-2-yl)-L-cysteine S-oxide (RC01784)
  Ergothioneine / S-(Hercyn-2-yl)-L-cysteine S-oxide (RC03328)

Pathways
  Histidine metabolism (map00340)
  Metabolic pathways (map01100)

Enzymes
  hercynylcysteine S-oxide lyase (EC 4.4.1.36)

Orthologs
  hercynylcysteine S-oxide lyase (egtE, K18913)
  hercynylcysteine S-oxide lyase (EGT2, K20247)

Comment
  two-step reaction (see R11864+R11865)

Cross-references
  RHEA: 42691
